hsa-miR-3620-3p
Homo sapiens, miRTarBase

Content: experimentally tested microRNA to target interactions; genes are those of the organism named

Weak evidence from CLASH, PMID 23622248 (4):
NCAPD2, ANO6, APP, UTP3

Weak evidence from HITS-CLIP, PMID 19536157 (15):
- APOA5 (apolipoprotein A5)
- CSGALNACT1 (chondroitin sulfate N-acetylgalactosaminyltransferase 1)
- DGAT1 (diacylglycerol O-acyltransferase 1)
- FAXC (failed axon connections homolog, metaxin like GST domain containing)
- GPR55 (G protein-coupled receptor 55)
- GRAP2 (GRB2 related adaptor protein 2)
- HLCS (holocarboxylase synthetase)
- MTF1 (metal regulatory transcription factor 1)
- PDE4A (phosphodiesterase 4A)
- PIGR (polymeric immunoglobulin receptor)
- PSME3 (proteasome activator subunit 3)
- TMED9 (transmembrane p24 trafficking protein 9)
- UBD (ubiquitin like modifier D)
- YTHDF3 (YTH N6-methyladenosine RNA binding protein F3)
- YWHAH (tyrosine 3-monooxygenase/tryptophan 5-monooxygenase activation protein eta)

Weak evidence from HITS-CLIP, PMID 23313552 (8):
- ATG9A (autophagy related 9A)
- CNKSR3 (CNKSR family member 3)
- LRFN1 (leucine rich repeat and fibronectin type III domain containing 1)
- LRRD1 (leucine rich repeats and death domain containing 1)
- PRY (PTPN13 like Y-linked)
- PRY2 (PTPN13 like Y-linked 2)
- SMC2 (structural maintenance of chromosomes 2)
- TNFRSF10B (TNF receptor superfamily member 10b)

Weak evidence from HITS-CLIP, PMID 23824327 (45):
- FAHD1 (FAH domain containing oxaloacetate decarboxylase 1)
- ZNF445 (zinc finger protein 445)
- API5 (apoptosis inhibitor 5)
- SURF6 (surfeit 6)
- TRIP11 (thyroid hormone receptor interactor 11)
- GSR (glutathione-disulfide reductase)
- DPY19L4 (dpy-19 like 4)
- GALNT17 (polypeptide N-acetylgalactosaminyltransferase 17)
- HOXA9 (homeobox A9)
- ENTHD1 (ENTH domain containing 1)
- BTD (biotinidase)
- KCNN3 (potassium calcium-activated channel subfamily N member 3)
- POU3F3 (POU class 3 homeobox 3)
- OPA3 (outer mitochondrial membrane lipid metabolism regulator OPA3)
- KIAA1549 (KIAA1549)
- SLAMF1 (signaling lymphocytic activation molecule family member 1)
- CCS (copper chaperone for superoxide dismutase)
- JAK3 (Janus kinase 3)
- RAP2A (RAP2A, member of RAS oncogene family)
- PANK1 (pantothenate kinase 1)
- PKD1 (polycystin 1, transient receptor potential channel interacting)
- TCF15 (transcription factor 15)
- PHF20 (PHD finger protein 20)
- GFPT1 (glutamine--fructose-6-phosphate transaminase 1)
- FUT2 (fucosyltransferase 2 (H blood group))
- COXFA4P1 (COXFA4 pseudogene 1)
- ZMAT3 (zinc finger matrin-type 3)
- KLF2 (KLF transcription factor 2)
- HLA-E (major histocompatibility complex, class I, E)
- MDM2 (MDM2 proto-oncogene)
- ZBTB21 (zinc finger and BTB domain containing 21)
- MAVS (mitochondrial antiviral signaling protein)
- FOXF2 (forkhead box F2)
- SRCAP (Snf2 related CREBBP activator protein)
- ZNF785 (zinc finger protein 785)
- C6orf89 (chromosome 6 open reading frame 89)
- RBM33 (RNA binding motif protein 33)
- AMOTL2 (angiomotin like 2)
- DSN1 (DSN1 component of MIS12 kinetochore complex)
- CLASP1 (cytoplasmic linker associated protein 1)
- SACK1F (scaffolding CK1 anchoring protein F)
- MTX3 (metaxin 3)
- TTYH3 (tweety family member 3)
- C3orf36 (chromosome 3 putative open reading frame 36)
- UBN1 (ubinuclein 1)

Weak evidence from HITS-CLIP, PMID 24906430 (1):
BHLHE40

Weak evidence from HITS-CLIP, PMID 27418678 (1):
EAF1

Weak evidence from HITS-CLIP, PMID 28735896 (1):
PATZ1

Weak evidence from PAR-CLIP, PMID 20371350 (4):
- E2F3 (E2F transcription factor 3)
- HOXA13 (homeobox A13)
- LIMA1 (LIM domain and actin binding 1)
- RAPGEF2 (Rap guanine nucleotide exchange factor 2)

Weak evidence from PAR-CLIP, PMID 21572407 (1):
- BCL2L15 (BCL2 like 15)

Weak evidence from PAR-CLIP, PMID 22012620 (1):
SYNPO

Weak evidence from PAR-CLIP, PMID 22100165 (1):
TRIM13

Weak evidence from PAR-CLIP, PMID 22291592 (1):
- GATA6 (GATA binding protein 6)

Weak evidence from PAR-CLIP, PMID 23446348 (2):
ELOVL5, KCTD11

Weak evidence from PAR-CLIP, PMID 23592263 (1):
- CORO7 (coronin 7)

Weak evidence from PAR-CLIP, PMID 26701625 (4):
- SEMA6B (semaphorin 6B)
- CLDN7 (claudin 7)
- CDK16 (cyclin dependent kinase 16)
- FSTL1 (follistatin like 1)

Weak evidence from PAR-CLIP, PMID 27292025 (5):
- AGO2 (argonaute RISC catalytic component 2)
- KDM6B (lysine demethylase 6B)
- RETSAT (retinol saturase)
- TERT (telomerase reverse transcriptase)
- ZNF585A (zinc finger protein 585A)
